Tetrahydrofolate interconversion in Aminobacter sp

Class: One-carbon metabolism

Member: 2-methylserine hydroxymethyltransferase, gene mshmt, UniProt B2DEU8, EC 2.1.2.7
  (6R)-5,10-methylene-5,6,7,8-tetrahydrofolate + D-alanine + H2O = 2-methylserine + (6S)-5,6,7,8-tetrahydrofolate [RHEA:10064] PMID:18997407
  Cofactors: pyridoxal 5'-phosphate
  Location: Cytoplasm
  Function: Catalyzes the reversible interconversion of alpha-methyl-L-serine to D-alanine with tetrahydrofolate (THF) serving as the one-carbon carrier. Cannot use alpha-methyl-D-serine, L-serine, D-serine or L-alanine.
  Evidence for the pathway: by sequence model
